MNXR169538: reaction in the MetaNetX namespace

Reaction: a 2-(omega-methylsulfanyl)alkylmalate (MNXM1088832) = a 3-(omega-methylsulfanyl)alkylmalate (MNXM1088833)
Not balanced or not checked.
Compounds:
- a 2-(omega-methylsulfanyl)alkylmalate (MNXM1088832; rheaP:12824)
- a 3-(omega-methylsulfanyl)alkylmalate (MNXM1088833; rheaP:12825)

The same reaction in each source database:
- Rhea 50628: a 2-(omega-methylsulfanyl)alkylmalate = a 3-(omega-methylsulfanyl)alkylmalate
